One subsystem of iSBO_1134, a genome-scale metabolic model of Shigella boydii Sb227: 1 reaction and 1 gene.

1. Tryptophan transaminase, EC 2.6.1.27
   2-Oxoglutarate + L-Tryptophan ⇌ L-Glutamate + Indolepyruvate C11H8NO3  (cytosol)
   Genes: tyrB

Subsystem: Tryptophan metabolism